Pathway: glycine biosynthesis
Organism: Tolumonas auensis (strain DSM 9187 / NBRC 110442 / TA 4)

Class: Amino-acid biosynthesis

Sub-pathway: glycine from L-serine
Step 1 of 1: Serine hydroxymethyltransferase, gene glyA (Tola_2527), UniProt C4LAE6, EC 2.1.2.1
  (6R)-5,10-methylene-5,6,7,8-tetrahydrofolate + glycine + H2O = (6S)-5,6,7,8-tetrahydrofolate + L-serine [RHEA:15481]
  Cofactors: pyridoxal 5'-phosphate
  Location: Cytoplasm
  Evidence for the pathway: by sequence model
